MNXR198624: Farnesyl pyrophosphate synthase

Reaction: (2E)-geranyl diphosphate + 3 H(+) + isopentenyl diphosphate = diphosphate + farnesyl diphosphate
Mass and charge balanced.
EC numbers: 2.5.1.1 (dimethylallyltranstransferase); 2.5.1.10 ((2E,6E)-farnesyl diphosphate synthase); 2.5.1.29 (geranylgeranyl diphosphate synthase)

The same reaction in each source database:
- BiGG FPPS_h (Farnesyl pyrophosphate synthase): Farnesyl diphosphate + Diphosphate = Geranyl diphosphate + Isopentenyl diphosphate
- BiGG FPPSh (Farnesyl pyrophosphate synthase, chloroplast): Farnesyl diphosphate + H+ + Diphosphate = Geranyl diphosphate + Isopentenyl diphosphate
- BiGG GRTT (Geranyltranstransferase): Farnesyl diphosphate + Diphosphate = Geranyl diphosphate + Isopentenyl diphosphate
- BiGG GRTTx (Geranyltranstransferase): Diphosphate + Farnesyl diphosphate = Geranyl diphosphate + Isopentenyl diphosphate
- SABIO-RK 2041: Isopentenyl diphosphate + Geranyl diphosphate = Diphosphate + trans,trans-Farnesyl diphosphate
